SynGO synapse annotation of Pcdh17
Organism: Mus musculus
Type: Gene Ontology causal activity model
Rationale: Paper characterized PCDH-17 in the corticobasal ganglia circuits with a particular focus on the excitatory prefrontal cortex striatal projections and the inhibitory striatal globus pallidus projections. Utilizing an antibody, whose molecular determinants are not well described, they show excellent specificity utilizing loss of immunoreactivity in western blots, histology and electron microscopy performed with knockout tissue. These antibodies are used in super-resolution immunofluorescence and quantitative immunoglold electron microscopy to show PCDH17 is concentrated in synaptic specialization at the periphery of the active zone and the postsynaptic density on both sides of the synapse. This is true at both the excitatory and inhibitory synapses. The knock-out animals allow investigation of synaptic function and the best evidence is that genetic deletion leads to a reorganization of pre-synaptic vesicles, which in the paper focuses on excitatory synapses. These morphological data hint at an increase in vesicle numbers and this is consistent with the modest reduction in the rate synaptic depression in the PCDH-17 knock out animals relative to the control. 10/8/2017 Pim - Based on the known transmembrane topology of the protein, the "integral component of ... membrane" term was chosen.. Experimental description: Paper focussed on mouse brain lysate, brain section, slices and whole animal as indicated in the Figure legends (e.g. Figure 1 B "mouse brain lysate" and supplementary figures (e.g. Supplementary Figure 1 ."...in serial coronal sections of a P10 mouse") Primate brain section staining described in figure 8 but not used in the annotation.

Annotated activities:
1. activity of Pcdh17 [cell fractionation, electron microscopy, immunodetection assay, qualitative western immunoblotting, super-resolution microscopy: PMID 23684785]
   occurs in: presynaptic membrane (part of glutamatergic synapse (part of striatum)) [PMID 23684785]
2. activity of Pcdh17 [cell fractionation, electron microscopy, immunodetection assay, qualitative western immunoblotting, super-resolution microscopy: PMID 23684785]
   occurs in: presynaptic membrane (part of GABA-ergic synapse (part of globus pallidus)) [PMID 23684785]

Gene products: Pcdh17